A KEGG ortholog group

Reactions catalysed:
  CTP + Choline phosphate <=> Diphosphate + CDP-choline (R01890)
  CTP + N-Trimethyl-2-aminoethylphosphonate <=> Diphosphate + CMP-N-trimethyl-2-aminoethylphosphonate (R02590)

Pathways:
  Phosphonate and phosphinate metabolism (map00440)
  Glycerophospholipid metabolism (map00564)
  Metabolic pathways (map01100)
  Choline metabolism in cancer (map05231)

Modules:
  Phosphatidylcholine (PC) biosynthesis, choline => PC (M00090)

Diseases:
  Congenital generalized lipodystrophy (H00419)
  Spondylometaphyseal dysplasia with cone-rod dystrophy (H01821)

Functional classification:
  Enzymes > 2. Transferases > 2.7  Transferring phosphorus-containing groups > 2.7.7  Nucleotidyltransferases > 2.7.7.15  this ortholog

This ortholog is choline-phosphate cytidylyltransferase.
KEGG ortholog K00968
Symbol: PCYT1
EC: 2.7.7.15

Genes in model organisms:
  Homo sapiens (human): PCYT1A, PCYT1B
  Mus musculus (house mouse): Pcyt1a, Pcyt1b
  Drosophila melanogaster (fruit fly): Pcyt1, Pcyt2
  Caenorhabditis elegans (nematode): pcyt-1
  Saccharomyces cerevisiae (budding yeast): PCT1
  Arabidopsis thaliana (thale cress): CCT1, CCT2
  Rattus norvegicus (rat): Pcyt1a, Pcyt1b
  Danio rerio (zebrafish): pcyt1ba, pcyt1aa, pcyt1ab, pcyt1bb
  Schizosaccharomyces pombe (fission yeast): pcy1
  Oryza sativa japonica (Japanese rice): 4328455, 4344725, 4349510

Cross-references:
  COG: COG0615
  GO: 0004105

References:
  Kalmar GB et al. Primary structure and expression of a human CTP:phosphocholine cytidylyltransferase. Biochim Biophys Acta 1219:328-34 (1994) PMID:7918629
